Organism: Homo sapiens
Source: miRTarBase
Content: experimentally tested microRNA to target interactions; genes are those of the organism named

Weak evidence from HITS-CLIP, PMID 19536157 (3):
- RPF2 (ribosome production factor 2 homolog)
- SYDE2 (synapse defective Rho GTPase homolog 2)
- ADAMTS17 (ADAM metallopeptidase with thrombospondin type 1 motif 17)

Weak evidence from HITS-CLIP, PMID 23313552 (10):
- CLPB (ClpB family mitochondrial disaggregase)
- MCM10 (minichromosome maintenance 10 replication initiation factor)
- MXRA7 (matrix remodeling associated 7)
- NAA30 (N-alpha-acetyltransferase 30, NatC catalytic subunit)
- NXN (nucleoredoxin)
- PLA2G2C (phospholipase A2 group IIC)
- SGSM2 (small G protein signaling modulator 2)
- TIMM29 (translocase of inner mitochondrial membrane 29)
- TNFRSF13C (TNF receptor superfamily member 13C)
- TUFT1 (tuftelin 1)

Weak evidence from HITS-CLIP, PMID 23706177 (1):
PARD6B

Weak evidence from HITS-CLIP, PMID 23824327 (2):
ABCF3, TACO1

Weak evidence from HITS-CLIP, PMID 24906430 (2):
ANGPT4, SPRYD4

Weak evidence from HITS-CLIP, PMID 27418678 (1):
SEC22C

Weak evidence from PAR-CLIP, PMID 21572407 (10):
AKR7A2 CNBP GAPVD1 GUF1 IFNAR2 MRPS10 PARP2 SACK1F ZNF331 ZNF43

Weak evidence from PAR-CLIP, PMID 22100165 (2):
ADH5 CCNB1IP1

Weak evidence from PAR-CLIP, PMID 23446348 (3):
UGDH, IP6K1, H2AX

Weak evidence from PAR-CLIP, PMID 23592263 (2):
ACTB, STMP1

Weak evidence from PAR-CLIP, PMID 26701625 (1):
TMEM33

Weak evidence from PAR-CLIP, PMID 27292025 (16):
- FOXL2NB (FOXL2 neighbor)
- MARCHF6 (membrane associated ring-CH-type finger 6)
- ZNF716 (zinc finger protein 716)
- PDF (peptide deformylase, mitochondrial)
- ZNF555 (zinc finger protein 555)
- FUS (FUS DNA/RNA binding protein)
- IRAK2 (interleukin 1 receptor associated kinase 2)
- HTR5A-AS1 (HTR5A antisense RNA 1)
- COL9A2 (collagen type IX alpha 2 chain)
- GEMIN6 (gem nuclear organelle associated protein 6)
- TERF2 (telomeric repeat binding factor 2)
- BCAS4 (breast carcinoma amplified sequence 4)
- C6orf141 (chromosome 6 open reading frame 141)
- SMTNL2 (smoothelin like 2)
- PXMP4 (peroxisomal membrane protein 4)
- COX18 (cytochrome c oxidase assembly factor COX18)

microRNA: hsa-miR-6510-3p
